A biosynthetic gene cluster
Organism: Clostridium estertheticum (NCBI taxon 238834)
Biosynthetic class: ribosomal, RiPP
Locus: JAIFTG010000008.1, positions 165839-195619
Annotation: completeness unknown, quality questionable.

Genes, in cluster order
- K1726_13545 (MBX4265653.1): IS66 family transposase
- tnpB (K1726_13550, MBX4265654.1): IS66 family insertion sequence element accessory protein TnpB
- K1726_13555 (MBX4265655.1): hypothetical protein
- mobL (K1726_13560, MBX4265656.1): relaxase MobL
- K1726_13565 (MBX4265657.1): topoisomerase C-terminal repeat-containing protein
- K1726_13570 (MBX4265658.1): replication initiator protein A
- K1726_13575 (MBX4265659.1): LytTR family DNA-binding domain-containing protein
- K1726_13580 (MBX4265660.1): GHKL domain-containing protein
- K1726_13585 (MBX4265661.1): cyclic lactone autoinducer peptide
- K1726_13590 (MBX4265662.1): accessory gene regulator B family protein. predicted role: biosynthetic; domains AgrB
- K1726_13595 (MBX4265663.1): CPBP family intramembrane metalloprotease. predicted role: biosynthetic, additional; domains Abi
- K1726_13600 (MBX4265664.1): ABC-2 transporter permease
- K1726_13605 (MBX4265665.1): ABC transporter ATP-binding protein. predicted role: transport
- K1726_13610 (MBX4265666.1): GntR family transcriptional regulator. predicted role: regulatory
- K1726_13615 (MBX4265667.1): hypothetical protein
- K1726_13620 (MBX4265668.1): hypothetical protein
- K1726_13625 (MBX4265669.1): ABC transporter ATP-binding protein/permease. predicted role: transport
- K1726_13630 (MBX4265670.1): radical SAM protein. predicted role: biosynthetic; domains Thurincin_rSAM_RRE, Subtilosin_rSAM_RRE, PF04055, Fer4_12, SPASM
- K1726_13635 (MBX4265671.1): transcription elongation factor GreAB
- K1726_13640 (MBX4265672.1): S8 family serine peptidase. predicted role: biosynthetic, additional; domains Peptidase_S8
- K1726_13645: recombinase family protein
- K1726_13650 (MBX4265673.1): recombinase family protein
- K1726_13655 (MBX4265674.1): hypothetical protein
- K1726_13660 (MBX4265675.1): alpha/beta hydrolase. predicted role: biosynthetic, additional; domain order Thioesterase
- K1726_13665 (MBX4265676.1): hypothetical protein

References: PMID 35095812, doi:10.3389/fmicb.2021.801467

This cluster makes estericin A (MIBiG BGC0002667).

Compounds
- estericin A